A biochemical reaction

Equation
Lactosylceramide sulfate + H2O <=> Lactosylceramide + Sulfate

Compounds
  H2O (C00001, H2O)
  Sulfate (C00059, H2SO4)
  Lactosylceramide (C01290, C31H56NO13R)
  Lactosylceramide sulfate (C03405, C31H56NO16SR)

Substrate-product pairs
  Lactosylceramide / Lactosylceramide sulfate (RC00231)

Pathways
  Sphingolipid metabolism (map00600)
  Metabolic pathways (map01100)

This reaction is lactosylceramide-sulfate sulfohydrolase.
KEGG reaction R12961

Enzymes
  cerebroside-sulfatase (EC 3.1.6.8)

Orthologs
  arylsulfatase A (ARSA, K01134): human ARSA
